Caption: This diagram illustrates the molecular pathway through which ZDHHC2, a palmitoyltransferase enzyme, influences esophageal cancer progression. ZDHHC2 catalyzes the palmitoylation of proteins, affecting their membrane localization and function. The enzyme modulates the synthesis of N-Acetylaspartylglutamate (NAAG), which plays a pivotal role in tumor growth, immune evasion, and metabolic reprogramming in esophageal cancer cells. Specifically, NAAG acts as a glutamate reservoir, releasing glutamate to support tumor cell growth and energy production. Additionally, NAAG contributes to immune evasion by enhancing immunosuppressive pathways. The diagram highlights the interconnected oncogenic pathways facilitated by the ZDHHC2–NAAG axis in driving the progression of esophageal cancer
Paper: The palmitoylation enzyme ZDHHC2 promotes esophageal cancer progression via N-acetylaspartylglutamate. Simin Peng, et al. Discov Oncol. 2026 Dec;17(NA). PMC13139555, F1
Pathway figure: This diagram illustrates the molecular pathway through which ZDHHC2, a palmitoyltransferase enzyme, influences esophageal cancer progression
